Organism: Homo sapiens
Source: miRTarBase
Content: experimentally tested microRNA to target interactions; genes are those of the organism named

Weak evidence from HITS-CLIP, PMID 21572407 (2):
- PRIMA1 (proline rich membrane anchor 1)
- STAM (signal transducing adaptor molecule)

Weak evidence from HITS-CLIP, PMID 23313552 (7):
- ACBD5 (acyl-CoA binding domain containing 5)
- STX12 (syntaxin 12)
- EEIG2 (EEIG family member 2)
- SRSF2 (serine and arginine rich splicing factor 2)
- ZNF529 (zinc finger protein 529)
- CHD9 (chromodomain helicase DNA binding protein 9)
- TOP2A (DNA topoisomerase II alpha)

Weak evidence from HITS-CLIP, PMID 23824327 (1):
IGF2BP1

Weak evidence from HITS-CLIP, PMID 27418678 (2):
CHRFAM7A LHFPL6

Weak evidence from PAR-CLIP, HITS-CLIP, PMID 21572407 (1):
- PRR23A (proline rich 23A)

Weak evidence from PAR-CLIP, PMID 20371350 (5):
ACTR2 BACH1 CCDC80 LRRC58 ZNF367

Weak evidence from PAR-CLIP, PMID 21572407 (12):
- HIF1A (hypoxia inducible factor 1 subunit alpha)
- SRSF11 (serine and arginine rich splicing factor 11)
- NCOA4 (nuclear receptor coactivator 4)
- TMTC3 (transmembrane O-mannosyltransferase targeting cadherins 3)
- EHD3 (EH domain containing 3)
- SLC7A1 (solute carrier family 7 member 1)
- PRKAB2 (protein kinase AMP-activated non-catalytic subunit beta 2)
- KLHL15 (kelch like family member 15)
- CSRNP3 (cysteine and serine rich nuclear protein 3)
- ZIK1 (zinc finger protein interacting with K protein 1)
- EXOC5 (exocyst complex component 5)
- UBE2D2 (ubiquitin conjugating enzyme E2 D2)

Weak evidence from PAR-CLIP, PMID 22012620 (4):
- NUDT21 (nudix hydrolase 21)
- TNRC6A (trinucleotide repeat containing adaptor 6A)
- SPA17 (sperm autoantigenic protein 17)
- SULT1B1 (sulfotransferase family 1B member 1)

Weak evidence from PAR-CLIP, PMID 22100165 (7):
- BICC1 (BicC family RNA binding protein 1)
- CCNT2 (cyclin T2)
- KLF17 (KLF transcription factor 17)
- RWDD1 (RWD domain containing 1)
- STK17A (serine/threonine kinase 17a)
- TBX18 (T-box transcription factor 18)
- ZNF391 (zinc finger protein 391)

Weak evidence from PAR-CLIP, PMID 22291592 (1):
- PLEKHA8 (pleckstrin homology domain containing A8)

Weak evidence from PAR-CLIP, PMID 23446348 (10):
- EFHC1 (EF-hand domain containing 1)
- MTHFD2 (methylenetetrahydrofolate dehydrogenase (NADP+ dependent) 2, methenyltetrahydrofolate cyclohydrolase)
- MYO5A (myosin VA)
- PSMA2 (proteasome 20S subunit alpha 2)
- PTGES3 (prostaglandin E synthase 3)
- RTN4RL1 (reticulon 4 receptor like 1)
- SGMS2 (sphingomyelin synthase 2)
- SRP9 (signal recognition particle 9)
- ZNF117 (zinc finger protein 117)
- ZNF678 (zinc finger protein 678)

Weak evidence from PAR-CLIP, PMID 23592263 (12):
- ACBD3 (acyl-CoA binding domain containing 3)
- ANKH (ANKH inorganic pyrophosphate transport regulator)
- ANKRD46 (ankyrin repeat domain 46)
- BTBD3 (BTB domain containing 3)
- CEBPD (CCAAT enhancer binding protein delta)
- EDEM3 (ER degradation enhancing alpha-mannosidase like protein 3)
- FIGN (fidgetin, microtubule severing factor)
- HNRNPU (heterogeneous nuclear ribonucleoprotein U)
- MDFIC (MyoD family inhibitor domain containing)
- P3H1 (prolyl 3-hydroxylase 1)
- TSR1 (TSR1 ribosome maturation factor)
- XIAP (X-linked inhibitor of apoptosis)

Weak evidence from PAR-CLIP, PMID 24398324 (2):
ESR1 MFSD8

Weak evidence from PAR-CLIP, PMID 26701625 (1):
SESN1

Weak evidence from PAR-CLIP, PMID 27292025 (3):
CDKN1A, CLCN3, HNRNPA3

microRNA: hsa-miR-3668
